S-adenosyl-L-methionine biosynthesis in Pectobacterium atrosepticum (strain SCRI 1043 / ATCC BAA-672) (Erwinia carotovora subsp. atroseptica)

Class: Amino-acid biosynthesis

Sub-pathway: S-adenosyl-L-methionine from L-methionine
Step 1 of 1: S-adenosylmethionine synthase, gene metK (ECA3920), UniProt Q6D081, EC 2.5.1.6
  L-methionine + ATP + H2O = S-adenosyl-L-methionine + phosphate + diphosphate [RHEA:21080]
  Cofactors: Mg(2+), K(+)
  Location: Cytoplasm
  Function: Catalyzes the formation of S-adenosylmethionine (AdoMet) from methionine and ATP. The overall synthetic reaction is composed of two sequential steps, AdoMet formation and the subsequent tripolyphosphate hydrolysis which occurs prior to release of AdoMet from the enzyme.
  Evidence for the pathway: by sequence model
